Caption: Functioning of the AMPK signaling pathway in cell metabolism and its regulation by bioactive peptides. The regulation of YAP can be achieved via partial manipulation of the GLUT3 gene, which participates in processes involved in glucose metabolism.
Paper: Advances in the Regulatory Effects of Bioactive Peptides on Metabolic Signaling Pathways in Tumor Cells. Hongwei Cui, et al. J Cancer. 2019;10(11):2425-2433. PMC6584345, Figure 2
Pathway figure: Functioning of the AMPK signaling pathway in cell metabolism and its regulation by bioactive peptides
